Reactions recorded in ECMDB (Escherichia coli K-12 MG1655)

Octadecenoyl-CoA (N-C18:1CoA) <=> Trans-Octadec-2-enoyl-CoA (PMID 21988831)
1.5Oxygen + Protoporphyrinogen IX => 3 Water + Protoporphyrin IX (PMID 21988831)
3 Fumaric acid + Protoporphyrinogen IX => Protoporphyrin IX + 3 Succinic acid (PMID 21988831)
2 S-Adenosylmethionine + Coproporphyrin III <=> 2 Carbon dioxide + 2 5'-Deoxyadenosine + 2 L-Methionine + Protoporphyrinogen IX (R06895; PMID 21988831)
Hydrogen ion + NADH + Succinic acid semialdehyde <=> gamma-Hydroxybutyrate + NAD (PMID 21988831)
L-Rhamnulose 1-phosphate <=> Dihydroxyacetone phosphate + Lactaldehyde + (S)-Lactaldehyde (R02263; PMID 22102590, 21988831)
alpha-L-Rhamnose + L-Rhamnose <=> L-Rhamnulose (R02437; PMID 22102590, 21988831)
Adenosine triphosphate + L-Rhamnulose <=> ADP + Hydrogen ion + L-Rhamnulose 1-phosphate (R03014; PMID 22102590, 21988831)
Adenosine triphosphate + D-Sedoheptulose 7-phosphate => ADP + Hydrogen ion + Sedoheptulose 1,7-bisphosphate (PMID 21988831)
Adenosine triphosphate + D-Tagatose 6-phosphate => ADP + Hydrogen ion + D-Tagatose 1,6-bisphosphate (R03236; PMID 21988831)
CDP-1,2-didodecanoylglycerol + Water => Cytidine monophosphate + 2 Hydrogen ion + PA(16:0/16:0) (PMID 21988831)
CDP-1,2-dihexadec-9-enoylglycerol + Water => Cytidine monophosphate + 2 Hydrogen ion + PA(16:0/16:0) (PMID 21988831)
CDP-1,2-dihexadecanoylglycerol + Water => Cytidine monophosphate + 2 Hydrogen ion + PA(16:0/16:0) (PMID 21988831)
CDP-1,2-dioctadec-11-enoylglycerol + Water => Cytidine monophosphate + 2 Hydrogen ion + PA(16:0/16:0) (PMID 21988831)
CDP-1,2-Dioctadecanoylglycerol + Water => Cytidine monophosphate + 2 Hydrogen ion + PA(16:0/16:0) (PMID 21988831)
CDP-1,2-ditetradec-7-enoylglycerol + Water => Cytidine monophosphate + 2 Hydrogen ion + PA(16:0/16:0) (PMID 21988831)
CDP-1,2-ditetradecanoylglycerol + Water => Cytidine monophosphate + 2 Hydrogen ion + PA(16:0/16:0) (PMID 21988831)
Dihydroxyacetone phosphate <=> D-Glyceraldehyde 3-phosphate (R01015; PMID 22102590, 21988831)
Adenosine triphosphate + Glycerol <=> ADP + Glycerol 3-phosphate + Hydrogen ion (R00847; PMID 22102590, 21988831)
1,4-Dihydroxy-2-naphthoic acid + Hydrogen ion + Octaprenyl diphosphate => 2-Demethylmenaquinol 8 + Carbon dioxide + Pyrophosphate (PMID 21988831)
L-Cysteine + O-Succinyl-L-homoserine <=> L-Cystathionine + Hydrogen ion + Succinic acid (R03260; PMID 22102590, 21988831)
2 Hydrogen ion + 5,10-Methylene-THF + NADH => 5-Methyltetrahydrofolic acid + NAD (R07168; PMID 21988831)
Acetol + Hydrogen ion + NADH => (R)-Propane-1,2-diol + NAD (PMID 21988831)
Glycerol + NAD <=> Dihydroxyacetone + Hydrogen ion + NADH (R01034; PMID 22102590, 21988831)
Aminoacetone + Hydrogen ion + NADH <=> 1-Amino-2-propanol + NAD (PMID 21988831)
Hydrogen ion + Pyruvaldehyde + NADH => D-Lactaldehyde + NAD (R02527; PMID 21988831)
Carbon dioxide + Water + Phosphoenolpyruvic acid <=> Hydrogen ion + Oxalacetic acid + Phosphate + Hydrogen carbonate (R00345; PMID 21988831)
N-Acetylornithine + Water <=> Acetic acid + Ornithine + L-Ornithine (R00669; PMID 22102590, 21988831)
N-Acetyl-L-glutamate 5-semialdehyde + Water => Acetic acid + L-Glutamic-gamma-semialdehyde (PMID 21988831)
N-Acetyl-L-glutamate 5-semialdehyde + NADP + Phosphate <=> N-Acetyl-L-glutamyl 5-phosphate + Hydrogen ion + NADPH (R03443; PMID 21988831)
N-Acetyl-L-alanine + Adenosine triphosphate + N-Acetylglutamic acid <=> N-Acetyl-L-glutamyl 5-phosphate + ADP (R02649; PMID 21988831)
Argininosuccinic acid <=> L-Arginine + Fumaric acid (R01086; PMID 21988831)
D-Glutamic acid <=> L-Glutamate (R00260; PMID 22102590, 21988831)
Hydrogen ion + NADPH + UDP-N-Acetyl-3-(1-carboxyvinyl)-D-glucosamine <=> NADP + UDP-N-Acetylmuraminate (R03192; PMID 22102590, 21988831)
Adenosine triphosphate + Pantothenic acid <=> D-4'-Phosphopantothenate + ADP + Hydrogen ion (R03018; PMID 21988831)
S-Adenosylmethionine + NADPH + L-Tyrosine => p-Cresol + 5'-Deoxyadenosine + Dehydroglycine + Hydrogen ion + L-Methionine + NADP (PMID 21988831)
2-Methyl-4-amino-5-hydroxymethylpyrimidine diphosphate + 4-Methyl-5-(2-phosphoethyl)-thiazole + Hydrogen ion <=> Pyrophosphate + Thiamine monophosphate (R03223; PMID 22102590, 21988831)
5-Aminoimidazole ribonucleotide + Water + NAD => 4-Amino-2-methyl-5-phosphomethylpyrimidine + 2 Formic acid + 3 Hydrogen ion + NADH (PMID 21988831)
4 Hydrogen ion + Uroporphyrinogen III <=> 4 Carbon dioxide + Coproporphyrin III (R03197; PMID 21988831)
Adenosine triphosphate + Glycine + 5-Phosphoribosylamine <=> ADP + Glycineamideribotide + Hydrogen ion + Phosphate (R04144; PMID 21988831)
Water + Inosinic acid <=> Phosphoribosyl formamidocarboxamide (R01127; PMID 22102590, 21988831)
N10-Formyl-THF + Phosphoribosyl formamidocarboxamide <=> Phosphoribosyl formamidocarboxamide + Tetrahydrofolic acid (PMID 21988831)
L-Homoserine + Succinyl-CoA <=> Coenzyme A + O-Succinyl-L-homoserine (R01777; PMID 21988831)
Isocitric acid <=> Glyoxylic acid + Succinic acid (R00479; PMID 22102590, 21988831)
Glucose 6-phosphate <=> Fructose 6-phosphate (PMID 22102590, 21988831)
Chorismate <=> 4-Hydroxybenzoic acid + Pyruvic acid (R01302; PMID 22102590, 21988831)
4-Hydroxybenzoic acid + Octaprenyl diphosphate => 3-Octaprenyl-4-hydroxybenzoate + Pyrophosphate (R05615; PMID 21988831)
1,2-Diacyl-sn-glycerol (didodecanoyl, n-C12:0) + Adenosine triphosphate => ADP + Hydrogen ion + PA(16:0/16:0) (PMID 21988831)
1,2-Diacyl-sn-glycerol (dihexadec-9-enoyl, n-C16:1) + Adenosine triphosphate => ADP + Hydrogen ion + PA(16:0/16:0) (PMID 21988831)
1,2-Diacyl-sn-glycerol (dihexadecanoyl, n-C16:0) + Adenosine triphosphate => ADP + Hydrogen ion + PA(16:0/16:0) (PMID 21988831)
1,2-Diacyl-sn-glycerol (dioctadec-11-enoyl, n-C18:1) + Adenosine triphosphate => ADP + Hydrogen ion + PA(16:0/16:0) (PMID 21988831)
1,2-Diacyl-sn-glycerol (dioctadecanoyl, n-C18:0) + Adenosine triphosphate => ADP + Hydrogen ion + PA(16:0/16:0) (PMID 21988831)
1,2-Diacyl-sn-glycerol (ditetradec-7-enoyl, n-C14:1) + Adenosine triphosphate => ADP + Hydrogen ion + PA(16:0/16:0) (PMID 21988831)
1,2-Diacyl-sn-glycerol (ditetradecanoyl, n-C14:0) + Adenosine triphosphate => ADP + Hydrogen ion + PA(16:0/16:0) (PMID 21988831)
Water + Phosphoserine => Phosphate + L-Serine (PMID 21988831)
Water + L-Threonine O-3-phosphate => Phosphate + L-Threonine (PMID 21988831)
Water + Phosphotyrosine => Phosphate + L-Tyrosine (PMID 21988831)
Acetic acid + Adenosine triphosphate + Coenzyme A <=> Acetyl-CoA + Adenosine monophosphate + Pyrophosphate (R00235; PMID 21988831)
Adenosine triphosphate + Coenzyme A + Propionic acid => ADP + Phosphate + Propionyl-CoA (PMID 21988831)
D-Allose + Adenosine triphosphate => ADP + D-Allose 6-phosphate + Hydrogen ion (PMID 22102590, 21988831)